Organism: Fusarium oxysporum f. sp. cucumerinum
Core enzymes: NRPS

Genes, in cluster order
- esyn (AIY26286.1; 3132 aa, +): nonribosomal peptide synthetase ESYN

References: PMID 25398283, doi:10.1007/s00253-014-6199-0

The cluster makes enniatin (FunBGCs FBGC00379).